cel-miR-71-5p
Caenorhabditis elegans, miRTarBase

Content: experimentally tested microRNA to target interactions; genes are those of the organism named

Repressed targets with strong evidence (3):
- lin-42 (PAS domain-containing protein;Period protein homolog lin-42): GFP reporter assay; PMID 22011579
- age-1 (Phosphatidylinositol 3-kinase age-1): GFP reporter assay, qRT-PCR; PMID 22011579
- hbl-1 (C2H2-type domain-containing protein;Hunchback-like protein): GFP reporter assay; PMID 22011579
